Candidate Homo sapiens genes, from OCR of the figure and alias matching: CAD

Caption: The CAD enzyme and its role in the monolignol biosynthetic pathway. A, CAD catalyzes the conversion of cinnamyl aldehydes to alcohols using NADPH as its cofactor. p-Coumaryl aldehyde and alcohol, R1 and R2 = H; caffeoyl aldehyde and alcohol, R1 and R2 = OH; coniferyl aldehyde and alcohol, R1 = H and R2 = OCH3; sinapyl aldehyde and alcohol, R1 and R2 = OCH3. B, A simplified model of the lignin biosynthetic pathway where CAD catalyzes the final step in monolignol biosynthesis.
Paper: A Nonsense Mutation in a Cinnamyl Alcohol Dehydrogenase Gene Is Responsible for the Sorghum brown midrib6 Phenotype. Scott E. Sattler, et al. Plant Physiol. 2009 Jun;150(2):584-595. PMC2689950, F1
Pathway figure: The CAD enzyme and its role in the monolignol biosynthetic pathway
